Category: Prostatic Neoplasms, Castration-Resistant
Organism: Homo sapiens
Source: DisGeNet, disease

Members (3):
1. AKR1C3, AR, TRIM24